psoralidin
Mus musculus, Comparative Toxicogenomics Database, MeSH C102768

Effects on cell and tissue processes:
- psoralidin results in increased negative regulation of mitochondrial membrane potential, in Liver, Hepatocytes, Cell Line (PMID 38242895)
- psoralidin results in increased positive regulation of reactive oxygen species biosynthetic process, in Liver, Hepatocytes, Cell Line, Mitochondria (PMID 38242895)
